Molecular pathways contributing to the phenotype of microsatellite stable (MSS) CRC
Complementary analysis of microsatellite tumor profile and mismatch repair defects in colorectal carcinomas. Alfredo Blanes, et al. World J Gastroenterol. 2006 Oct 7;12(37):5932-5940. PMC4124399, F2

Molecular pathways contributing to the phenotype of microsatellite stable (MSS) CRC. MMR protein expression results in enhanced RAS signaling through ERK pathway (increased proliferation) and down-regulation of PI3P phosphatase, caspase 9 (apoptosis blockade), as well as TNF (decreased inflammation).
